A KEGG module

[Reaction steps]
1) Benzene => cis-1,2-Dihydrobenzene-1,2-diol. Benzene + Oxygen + NADH + H+ <=> cis-1,2-Dihydrobenzene-1,2-diol + NAD+ (R03543, EC 1.14.12.3); catalysed by benzene/toluene/chlorobenzene dioxygenase subunit alpha (todC1, bedC1, K03268), benzene/toluene/chlorobenzene dioxygenase subunit beta (todC2, bedC2, K16268), benzene/toluene/chlorobenzene dioxygenase ferredoxin component (todB, tcbAc, K18089), benzene/toluene/chlorobenzene dioxygenase ferredoxin reductase component (todA, tcbAd, K18090).
2) cis-1,2-Dihydrobenzene-1,2-diol => Catechol. cis-1,2-Dihydrobenzene-1,2-diol + NAD+ <=> Catechol + NADH + H+ (R00812, EC 1.3.1.19); catalysed by cis-1,2-dihydrobenzene-1,2-diol/chlorobenzene dihydrodiol dehydrogenase (todD, tcbB, K16269).
3) New starting compound: Toluene => Toluene-cis-dihydrodiol. Toluene + Oxygen + NADH + H+ <=> Toluene-cis-dihydrodiol + NAD+ (R03559, EC 1.14.12.11); catalysed by benzene/toluene/chlorobenzene dioxygenase subunit alpha (todC1, bedC1, K03268), benzene/toluene/chlorobenzene dioxygenase subunit beta (todC2, bedC2, K16268), benzene/toluene/chlorobenzene dioxygenase ferredoxin component (todB, tcbAc, K18089), benzene/toluene/chlorobenzene dioxygenase ferredoxin reductase component (todA, tcbAd, K18090).
4) Toluene-cis-dihydrodiol => 2,3-Dihydroxytoluene. Toluene-cis-dihydrodiol + NAD+ <=> 2,3-Dihydroxytoluene + NADH + H+ (R04088, EC 1.3.1.19); catalysed by cis-1,2-dihydrobenzene-1,2-diol/chlorobenzene dihydrodiol dehydrogenase (todD, tcbB, K16269).

[Required orthologs, block by block]
1) complex of benzene/toluene/chlorobenzene dioxygenase subunit alpha (todC1, bedC1, K03268) + benzene/toluene/chlorobenzene dioxygenase subunit beta (todC2, bedC2, K16268) + benzene/toluene/chlorobenzene dioxygenase ferredoxin component (todB, tcbAc, K18089) + benzene/toluene/chlorobenzene dioxygenase ferredoxin reductase component (todA, tcbAd, K18090)
2) cis-1,2-dihydrobenzene-1,2-diol/chlorobenzene dihydrodiol dehydrogenase (todD, tcbB, K16269)

[Logical definition]
K03268+K16268+K18089+K18090 K16269

[Organisms with the complete set]
* 7 genomes: Bacteria 7
* Including Pseudomonas putida F1, Pseudomonas putida DOT-T1E, Pseudomonas monteilii SB3078, Pseudomonas monteilii SB3101, Pseudomonas asiatica, Bordetella petrii

This module is Benzene/toluene degradation, benzene => catechol / toluene => 3-methylcatechol.
KEGG module M00547
Class: Pathway modules > Xenobiotics biodegradation > Aromatics degradation

[Pathways]
* Chlorocyclohexane and chlorobenzene degradation (map00361)
* Benzoate degradation (map00362)
* Toluene degradation (map00623)
* Metabolic pathways (map01100)
* Microbial metabolism in diverse environments (map01120)
* Degradation of aromatic compounds (map01220)

[Reaction modules]
* RM004  Dihydroxylation of aromatic ring, type 1 (dioxygenase and dehydrogenase reactions)
